SNT2 (SGD:S000003099)
GO-CAM causal activity model. Organism: Saccharomyces cerevisiae S288C.

Annotated activities:
- SNT2 acts in histone catabolic process [mutant phenotype: PMID 22570702]
- SNT2 acts in regulation of transcription by RNA polymerase II (part of cellular response to oxidative stress) [mutant phenotype: PMID 23878396]
- SNT2 has ubiquitin protein ligase activity; input HHF1; input HHF2 [direct assay: PMID 22570702]
- SNT2 has zinc ion binding [automatically integrated combinatorial: PMID 30358795]
Other statements:
- SNT2 (located in cytoplasm) [high throughput direct assay: PMID 14562095]
- SNT2 (located in nucleus) [high throughput direct assay: PMID 22842922]
- SNT2 (part of Snt2C complex) [high throughput direct assay: PMID 19040720]